ZMYM2: pathway-derived functional interactions
Reactome functional interaction network. Organism: Homo sapiens.

ZMYM2 acts on [catalysis] STAT5A, STAT5B.
ZMYM2 is functionally linked, without direction, to [same complex, shared input] PIK3CA, PIK3R1, PLCG1.